RHEA:49164: a bacteriochlorophyllide c + S-adenosyl-L-methionine + H2O = a 7(1)-hydroxybacteriochlorophyllide c + 5'-deoxyadenosine + L-methionine + H(+)

Left side:
- a bacteriochlorophyllide c [bacteriochlorophyllide c(1−)]: CHEBI:90965; formula C32H29MgN4O4R2, charge -1; SMILES *CC1=C(C)C2=[N+]3C1=Cc1c(*)c4c5n1[Mg-2]31n3c(c(C(C)O)c(C)c3=C(C)C3=[N+]1C(=C5CC4=O)[C@@H](CCC(=O)[O-])[C@@H]3C)=C2
- S-adenosyl-L-methionine [S-adenosyl-L-methionine zwitterion]: CHEBI:59789; formula C15H23N6O5S, charge 1; SMILES C[S+](CC[C@H]([NH3+])C(=O)[O-])C[C@H]1O[C@@H](n2cnc3c(N)ncnc32)[C@H](O)[C@@H]1O
- H2O [water]: CHEBI:15377; formula H2O, charge 0; SMILES O
Right side:
- a 7(1)-hydroxybacteriochlorophyllide c [7-hydroxybacteriochlorophyllide c(1−)]: CHEBI:90969; formula C32H29MgN4O5R2, charge -1; SMILES *CC1=C(CO)C2=[N+]3C1=Cc1c(*)c4c5n1[Mg-2]31n3c(c(C(C)O)c(C)c3=C(C)C3=[N+]1C(=C5CC4=O)[C@@H](CCC(=O)[O-])[C@@H]3C)=C2
- 5'-deoxyadenosine: CHEBI:17319; formula C10H13N5O3, charge 0; SMILES C[C@H]1O[C@@H](n2cnc3c(N)ncnc32)[C@H](O)[C@@H]1O
- L-methionine [L-methionine zwitterion]: CHEBI:57844; formula C5H11NO2S, charge 0; SMILES CSCC[C@H]([NH3+])C(=O)[O-]
- H(+) [hydron]: CHEBI:15378; formula H, charge 1; SMILES [H+]
Reaction SMILES (left to right): *CC1=C(C)C2=[N+]3/C1=C\C1=C(/*)C4=C5C(=C6[C@@H](CCC(=O)[O-])[C@H](C)C7=[N+]6[Mg-2]3(N51)N1/C(=C\2)C(C(C)O)=C(C)/C1=C/7C)CC4=O.C[S+](CC[C@H]([NH3+])C(=O)[O-])C[C@H]1O[C@@H](N2C=NC3=C2N=CN=C3N)[C@H](O)[C@@H]1O.[H]O[H]>>*CC1=C(CO)C2=[N+]3/C1=C\C1=C(/*)C4=C5C(=C6[C@@H](CCC(=O)[O-])[C@H](C)C7=[N+]6[Mg-2]3(N51)N1/C(=C\2)C(C(C)O)=C(C)/C1=C/7C)CC4=O.C[C@H]1O[C@@H](N2C=NC3=C(N)N=CN=C32)[C@H](O)[C@@H]1O.CSCC[C@H]([NH3+])C(=O)[O-].[H+]
Status: approved, chemically balanced.
Cross-references: MetaCyc RXN-17454; KEGG R11484
Comment: RHEA:49164 part of RHEA:52252

Literature: PMID:23560066, PMID:27994052
